MNXR203728: reaction in the MetaNetX namespace

Reaction: L-lysyl-[protein] + benzoyl-CoA = N(6)-benzoyl-L-lysyl-[protein] + CoA
Not balanced or not checked.

The same reaction in each source database:
- Rhea 83531: benzoyl-CoA + L-lysyl-[protein] = N(6)-benzoyl-L-lysyl-[protein] + CoA + H(+)
